Organism: Streptomyces coelicolor (strain ATCC BAA-471 / A3(2) / M145)

Sub-pathway: L-ectoine from L-aspartate 4-semialdehyde
Step 1 of 3: Diaminobutyrate--2-oxoglutarate transaminase, gene ectB (SCO1865), UniProt Q93RW1, EC 2.6.1.76
  L-2,4-diaminobutanoate + 2-oxoglutarate = L-aspartate 4-semialdehyde + L-glutamate [RHEA:11160]
  Cofactors: pyridoxal 5'-phosphate
Step 2 of 3: L-2,4-diaminobutyric acid acetyltransferase, gene ectA (SCO1864), UniProt Q93RW2, EC 2.3.1.178
  L-2,4-diaminobutanoate + acetyl-CoA = (2S)-4-acetamido-2-aminobutanoate + CoA + H(+) [RHEA:16901]
Step 3 of 3: L-ectoine synthase, gene ectC (SCO1866), UniProt Q93RW0, EC 4.2.1.108
  (2S)-4-acetamido-2-aminobutanoate = L-ectoine + H2O [RHEA:17281]
  Function: Catalyzes the circularization of gamma-N-acetyl-alpha,gamma-diaminobutyric acid (ADABA) to ectoine (1,4,5,6-tetrahydro-2-methyl-4-pyrimidine carboxylic acid), which is an excellent osmoprotectant.
  Evidence for the pathway: by sequence model

Pathway: ectoine biosynthesis (amine and polyamine biosynthesis) in Streptomyces coelicolor (strain ATCC BAA-471 / A3(2) / M145).
